A compound

[Properties]
- Formula: C16H12O7
- Exact mass: 316.0583
- Mol weight: 316.26

[Classification]
- Lipids > PK  Polyketides > PK12 Flavonoids > PK1211 Flavones and Flavonols
- Phytochemical compounds > Flavonoids > Flavonoids > Flavonols

This compound is Azaleatin.
KEGG compound C10022
Also called: Quercetin 5-methyl ether

[Cross-references]
- CAS: 529-51-1
- PubChem: 12208
- ChEBI: 2945
- LIPIDMAPS: LMPK12112546
- KNApSAcK: C00004633
- J-GLOBAL: J833H
